SynGO synapse annotation of Tent2
GO-CAM causal activity model. Organism: Rattus norvegicus.
Rationale: Fig.1: "Interaction and co-localization of CPEB-containing cytoplasmic complex proteins" - "To assess whether these components were co-localized in dendrites, cultured neurons were coimmunostained for symplekin and each other factor and 3D deconvolved images were analyzed (Figure 1G). CPEB, PARN, Gld2 and Ngd were non-randomly co-localized with symplekin (p > 0.95), while GluR1 was not (Figure 1H). " - "These proteins were also detected in dendritic spines; 3D reconstructions of phalloidin fluorescence (Figure 1J) showed that 23.1% ± 1.24% of spines contained symplekin and 80.1% ± 2.54% of symplekin-positive spines also contained CPEB, Gld2, PARN, or Ngd immunoreactivity (n=40 cells, 1196 spines). These data indicate that the cytoplasmic polyadenylation machinery forms complexes in dendrites and at synapses.". Experimental description: - "Rat hippocampal neuron cultures were prepared as described"
Gene products: Tent2

Annotated activities:
1. activity of Tent2 [cell-based assay, confocal microscopy, immunodetection assay: PMID 22727665]
   occurs in: postsynapse (part of glutamatergic synapse (part of hippocampal formation)) [PMID 22727665]